botulinum toxin type D
Mus musculus, Comparative Toxicogenomics Database, MeSH C096325

Botulinum toxin type D results in increased cleavage of protein:
- Vamp2 (PMID 11181932)

Interactions in context:
- botulinum toxin type D results in increased cleavage of and results in increased degradation of VAMP2 protein (PMID 26615023)

Effects on cell and tissue processes:
- botulinum toxin type D results in decreased spontaneous neurotransmitter secretion, in Mouse Embryonic Stem Cells, Neurons (PMID 26615023)
